Sidt2 (MGI:MGI:2446134)
GO-CAM causal activity model. Organism: Mus musculus.

Annotated activities:
- Sidt2 acts causally upstream of or within regulation of insulin secretion involved in cellular response to glucose stimulus [mutant phenotype: PMID 23776622]
- Sidt2 acts causally upstream of or within type B pancreatic cell development [mutant phenotype: PMID 23776622]
- Sidt2 acts causally upstream of or within cell morphogenesis [mutant phenotype: PMID 23776622]
- Sidt2 acts causally upstream of or within type B pancreatic cell proliferation [mutant phenotype: PMID 23776622]
- Sidt2 acts causally upstream of or within response to glucose [mutant phenotype: PMID 23776622]
- Sidt2 acts causally upstream of or within glucose homeostasis [mutant phenotype: PMID 23776622]